aculene B (cpd39025) in ModelSEED biochemistry

formula C19H27NO3, charge 0; SMILES CC=C1CC(=O)[C@@]2(C)[C@@H](OC(=O)[C@@H]3CCCN3)CC(C)=CC[C@H]12; InChIKey ALOSBUYQLMSCLL-YEWFCNIMSA-N

Synonyms: (2S)-2-({[(3aR,4S,8aR)-1-ethyl-3a,6-dimethyl-3-oxo-3,3a,4,5,8,8a-hexahydroazulen-4-yl]oxy}carbonyl)pyrrolidinium; aculene B cation

ChEBI 155913

Formed in:
- aculene D + L-prolyl-[peptidyl-carrier protein] <=> aculene B + holo-[peptidyl-carrier protein] (rxn55789)
Consumed in:
- O2 + 2-Oxoglutarate + aculene B => H2O + CO2 + Succinate + aculene A (rxn55792)